Purine Nucleotides De Novo Biosynthesis (SMP0002377, PW002478)

Organism: Saccharomyces cerevisiae
Category: Metabolite Pathway / Metabolic

Summary:
The biosynthesis of purine nucleotides is a complex process that begins with a phosphoribosyl pyrophosphate. This compound interacts with water and L-glutamine through a amidophosphoribosyl transferase resulting in a pyrophosphate, L-glutamic acid and a 5-phosphoribosylamine. The latter compound proceeds to interact with a glycine through an ATP driven phosphoribosylamine-glycine ligase resulting in the addition of glycine to the compound. This reaction releases an ADP, a phosphate, a hydrogen ion and a N1-(5-phospho-β-D-ribosyl)glycinamide. The latter compound interacts with formic acid, through an ATP driven phosphoribosylglycinamide formyltransferase 2 resulting in a phosphate, an ADP, a hydrogen ion and a 5-phosphoribosyl-N-formylglycinamide. The latter compound interacts with L-glutamine, and water through an ATP-driven phosphoribosylformylglycinamide synthetase resulting in a release of a phosphate, an ADP, a hydrogen ion, a L-glutamic acid and a 2-(formamido)-N1-(5-phospho-D-ribosyl)acetamidine. The latter compound interacts with an ATP driven phosphoribosylformylglycinamide cyclo-ligase resulting in a release of ADP, a phosphate, a hydrogen ion and a 5-aminoimidazole ribonucleotide. The latter compound interacts with a hydrogen carbonate through an ATP driven N5-carboxyaminoimidazole ribonucleotide synthetase resulting in a release of a phosphate, an ADP, a hydrogen ion and a N5-carboxyaminoimidazole ribonucleotide.The latter compound then interacts with a N5-carboxyaminoimidazole ribonucleotide mutase resulting in a 5-amino-1-(5-phospho-D-ribosyl)imidazole-4-carboxylate. This compound interacts with an L-aspartic acid through an ATP driven phosphoribosylaminoimidazole-succinocarboxamide synthase resulting in a phosphate, an ADP, a hydrogen ion and a SAICAR. SAICAR interacts with an adenylosuccinate lyase resulting in a fumaric acid and an AICAR. AICAR interacts with a formyltetrahydrofolate through a AICAR transformylase / IMP cyclohydrolase resulting in a release of a tetrahydropterol mono-l-glutamate and a FAICAR. The latter compound, FAICAR, interacts in a reversible reaction through a AICAR transformylase / IMP cyclohydrolase resulting in a release of water and Inosinic acid. Inosinic acid can be metabolized to produce dGTP and dATP three different methods each. dGTP: Inosinic acid, water and NAD are processed by IMP dehydrogenase resulting in a release of NADH, a hydrogen ion and Xanthylic acid. Xanthylic acid interacts with L-glutamine, and water through an ATP driven GMP synthetase resulting in pyrophosphate, AMP, L-glutamic acid, a hydrogen ion and Guanosine monophosphate. The latter compound is the phosphorylated by reacting with an ATP driven guanylate kinase resulting in a release of ADP and a Gaunosine diphosphate. Guanosine diphosphate can be metabolized in three different ways: 1.-Guanosine diphosphate is phosphorylated by an ATP-driven nucleoside diphosphate kinase resulting in an ADP and a Guanosine triphosphate. This compound interacts with a reduced flavodoxin protein through a ribonucleoside-triphosphate reductase resulting in a oxidized flavodoxin a water moleculer and a dGTP 2.-Guanosine diphosphate interacts with a reduced NrdH glutaredoxin-like proteins through a ribonucleoside-diphosphate reductase 2 resulting in the release of an oxidized NrdH glutaredoxin-like protein, a water molecule and a dGDP. The dGDP is then phosphorylated by interacting with an ATP-driven nucleoside diphosphate kinase resulting in an ADP and dGTP. 3.-Guanosine diphosphate interacts with a reduced thioredoxin ribonucleoside diphosphate reductase 1 resulting in a release of a water molecule, an oxidized thioredoxin and a dGDP. The dGDP is then phosphorylated by interacting with an ATP-driven nucleoside diphosphate kinase resulting in an ADP and dGTP. dATP: Inosinic acid interacts with L-aspartic acid through an GTP driven adenylosuccinate synthase results in the release of GDP, a hydrogen ion, a phosphate and N(6)-(1,2-dicarboxyethyl)AMP. The latter compound is then cleaved by a adenylosuccinate lyase resulting in a fumaric acid and an Adenosine monophosphate. This compound is then phosphorylated by an adenylate kinase resulting in the release of ATP and an adenosine diphosphate. Adenosine diphosphate can be metabolized in three different ways: 1.-Adenosine diphosphate is involved in a reversible reaction by interacting with a hydrogen ion and a phosphate through a ATP synthase / thiamin triphosphate synthase resulting in a hydrogen ion, a water molecule and an Adenosine triphosphate. The adenosine triphosphate interacts with a reduced flavodoxin through a ribonucleoside-triphosphate reductase resulting in an oxidized flavodoxin, a water molecule and a dATP 2.- Adenosine diphosphate interacts with an reduced thioredoxin through a ribonucleoside diphosphate reductase 1 resulting in a release of a water molecule, a oxidized thioredoxin and a dADP. The dADP is then phosphorylated by a nucleoside diphosphate kinase resulting in the release of ADP and a dATP 3.- Adenosine diphosphate interacts with an reduced NrdH glutaredoxin-like protein through a ribonucleoside diphosphate reductase 2 resulting in a release of a water molecule, a oxidized glutaredoxin-like protein and a dADP. The dADP is then phosphorylated by a nucleoside diphosphate kinase resulting in the release of ADP and a dATP

Proteins:
Succinyl-CoA ligase [ADP-forming] subunit alpha, mitochondrial (LSC1, P53598); Succinyl-CoA ligase [ADP-forming] subunit beta, mitochondrial (LSC2, P53312); Putative inosine-5'-monophosphate dehydrogenase 1 (IMD1, P39567); Guanylate kinase (GUK1, P15454); Adenylate kinase (ADK1, B3LG61); ATP synthase subunit beta, mitochondrial (ATP2, P00830); Phosphoribosylaminoimidazole carboxylase (ADE2, P21264)

Metabolites:
10-Formyltetrahydrofolate; 2-(Formamido)-N1-(5-phospho-D-ribosyl)acetamidine; 5'-Phosphoribosyl-N-formylglycinamide; 5-Aminoimidazole ribonucleotide; 5-Phosphoribosylamine; 5-amino-1-(5-phospho-D-ribosyl)imidazole-4-carboxylate; AICAR; Adenosine diphosphate; Adenosine monophosphate; Adenosine triphosphate; Adenosylcobalamin; Cobalamin; Coenzyme A; FAICAR; Formic acid; Fumaric acid; Glycine; Guanosine diphosphate; Guanosine monophosphate; Guanosine triphosphate; Hydrogen Ion; Hydrogen carbonate; Inosinic acid; Itaconic acid; Itaconyl-CoA; L-Aspartic acid; L-Glutamic acid; L-Glutamine; N(6)-(1,2-dicarboxyethyl)AMP; N1-(5-phospho-β-D-ribosyl)glycinamide; N5-Carboxyaminoimidazole ribonucleotide; NAD; NADH; Phosphate; Phosphoribosyl pyrophosphate; Pyrophosphate; SAICAR; Triphosphate; Water; Xanthylic acid; a reduced NrdH glutaredoxin-like protein; a reduced flavodoxin; an oxidized NrdH glutaredoxin-like protein; an oxidized flavodoxin; dADP; dATP; dGDP; dGTP; oxidized thioredoxin; reduced thioredoxin; tetrahydropteroyl mono-L-glutamate

Steps:
1. Adenosine diphosphate + 4 Hydrogen Ion + Phosphate <=> Water + 4 Hydrogen Ion + Adenosine triphosphate; catalyst: ATP synthase / thiamin triphosphate synthase (ATP2); EC 3.6.3.14
2. Adenosine monophosphate => Adenosine diphosphate + Adenosine triphosphate; catalyst: Adenylate kinase (ADK1); EC 2.7.4.3
3. Guanosine diphosphate + Adenosine triphosphate => Adenosine diphosphate + Guanosine triphosphate; catalyst: nucleoside diphosphate kinase; EC 2.7.4.6
4. Adenosine diphosphate + a reduced NrdH glutaredoxin-like protein => Water + dADP + an oxidized NrdH glutaredoxin-like protein; catalyst: ribonucleoside-diphosphate reductase 2
5. dADP + Adenosine triphosphate => Adenosine diphosphate + dATP; catalyst: nucleoside diphosphate kinase; EC 2.7.4.6
6. Cobalamin + Adenosine triphosphate => Triphosphate + Adenosylcobalamin
7. Coenzyme A + Itaconic acid + Adenosine triphosphate => Adenosine diphosphate + Itaconyl-CoA + Phosphate; catalyst: Succinyl-CoA ligase (LSC1, LSC2)
8. Adenosine diphosphate + reduced thioredoxin <=> Water + oxidized thioredoxin + dADP; catalyst: ribonucleoside diphosphate reductase 1
9. a reduced flavodoxin + Adenosine triphosphate => an oxidized flavodoxin + Water + dATP; catalyst: ribonucleoside-triphosphate reductase
10. a reduced flavodoxin + Guanosine triphosphate => an oxidized flavodoxin + dGTP + Water; catalyst: ribonucleoside-triphosphate reductase; EC 1.17.4.2
11. Guanosine diphosphate + reduced thioredoxin => oxidized thioredoxin + Water + dGDP; catalyst: ribonucleoside diphosphate reductase 1; EC 1.17.4.2
12. dGDP + Adenosine triphosphate => Adenosine diphosphate + dGTP; catalyst: nucleoside diphosphate kinase
13. Guanosine diphosphate + a reduced NrdH glutaredoxin-like protein => Water + an oxidized NrdH glutaredoxin-like protein + dGDP; catalyst: ribonucleoside-diphosphate reductase 2; EC 1.17.4.1
14. Water + L-Glutamine + Phosphoribosyl pyrophosphate => L-Glutamic acid + 5-Phosphoribosylamine + Pyrophosphate; catalyst: amidophosphoribosyl transferase; EC 2.4.2.14
15. 5-Phosphoribosylamine + Glycine + Adenosine triphosphate => Adenosine diphosphate + Hydrogen Ion + N1-(5-phospho-β-D-ribosyl)glycinamide + Phosphate; EC 6.3.4.13
16. N1-(5-phospho-β-D-ribosyl)glycinamide + Formic acid + Adenosine triphosphate => Adenosine diphosphate + Hydrogen Ion + Phosphate + 5'-Phosphoribosyl-N-formylglycinamide; catalyst: Phosphoribosylaminoimidazole carboxylase (ADE2); EC 2.1.2.-
17. Water + L-Glutamine + 5'-Phosphoribosyl-N-formylglycinamide + Adenosine triphosphate => 2-(Formamido)-N1-(5-phospho-D-ribosyl)acetamidine + Adenosine diphosphate + L-Glutamic acid + Hydrogen Ion + Phosphate; EC 6.3.5.3
18. 2-(Formamido)-N1-(5-phospho-D-ribosyl)acetamidine + Adenosine triphosphate => Adenosine diphosphate + Hydrogen Ion + 5-Aminoimidazole ribonucleotide + Phosphate; catalyst: phosphoribosylformylglycinamide cyclo-ligase; EC 6.3.3.1
19. Hydrogen carbonate + 5-Aminoimidazole ribonucleotide + Adenosine triphosphate => N5-Carboxyaminoimidazole ribonucleotide + Adenosine diphosphate + 2 Hydrogen Ion + Phosphate; catalyst: N5-carboxyaminoimidazole ribonucleotide synthetase; EC 6.3.4.18
20. N5-Carboxyaminoimidazole ribonucleotide => 5-amino-1-(5-phospho-D-ribosyl)imidazole-4-carboxylate; catalyst: N5-carboxyaminoimidazole ribonucleotide mutase; EC 5.4.99.18
21. L-Aspartic acid + 5-amino-1-(5-phospho-D-ribosyl)imidazole-4-carboxylate + Adenosine triphosphate => Adenosine diphosphate + Hydrogen Ion + SAICAR + Phosphate; catalyst: phosphoribosylaminoimidazole-succinocarboxamide synthase; EC 6.3.2.6
22. SAICAR => AICAR + Fumaric acid; catalyst: adenylosuccinate lyase; EC 4.3.2.2
23. AICAR + 10-Formyltetrahydrofolate => tetrahydropteroyl mono-L-glutamate + FAICAR; EC 2.1.2.3
24. FAICAR <=> Water + Inosinic acid; EC 2.1.2.3
25. Water + NAD + Inosinic acid => NADH + Hydrogen Ion + Xanthylic acid; catalyst: IMP dehydrogenase (IMD1); EC 1.1.1.205
26. Water + Xanthylic acid + L-Glutamine + Adenosine triphosphate => L-Glutamic acid + 2 Hydrogen Ion + Adenosine monophosphate + Guanosine monophosphate + Pyrophosphate; catalyst: GMP synthetase; EC 6.3.5.2
27. Guanosine monophosphate + Adenosine triphosphate => Adenosine diphosphate + Guanosine diphosphate; catalyst: guanylate kinase (GUK1); EC 2.7.4.8
28. L-Aspartic acid + Inosinic acid + Guanosine triphosphate => Guanosine diphosphate + 2 Hydrogen Ion + N(6)-(1,2-dicarboxyethyl)AMP + Phosphate; catalyst: adenylosuccinate synthase
29. N(6)-(1,2-dicarboxyethyl)AMP => Fumaric acid + Adenosine monophosphate; catalyst: adenylosuccinate lyase

Regulation:
Activation (+): PRPP Biosynthesis; Phosphoribosyl pyrophosphate
Activation (+): Folate Biosynthesis; Guanosine triphosphate

Linked pathways:
PRPP Biosynthesis (SMP0121137); Folate Biosynthesis (SMP0121139)

References:
PMID 17052198, PMID 11737647, PMID 1574589, PMID 7731988, PMID 24374639